Metabolic pathway for GDP-fucose synthesis using bacterial coupling [16]
Metabolic engineering of microbes for oligosaccharide and polysaccharide synthesis. Anne Ruffing, et al. Microb Cell Fact. 2006;5:25-25. PMC1544344, F7

Metabolic pathway for GDP-fucose synthesis using bacterial coupling [16]. Enzymes – 1: glucokinase (Glk), 2: phosphomannomutase (ManB), 3: mannose-1-phosphate guanylyltransferase (ManC), 4: GDP-mannose-4,6-dehydratase (Gmd), 5: GDP-4-keto-6-deoxy-mannose-3,5-epimerase-4-reductase (WcaG), 6: α1,3-fucosyltransferase (FucT).

Text mining of the figure suggests these Homo sapiens genes: LEMD3, MTG1, MTCO2P12, NT5C2
